# GPC6
Organism: Homo sapiens
Identifier: Q9Y625
Protein name: Glypican-6

Regulation collected from pathway and interaction resources:
- FGFR4 (Fibroblast growth factor receptor 4) acts on GPC6 [Cellinker; PMID 32589946]
- TNFRSF11B (Tumor necrosis factor receptor superfamily member 11B) acts on GPC6 [Cellinker; PMID 32589946]
- AR (Androgen receptor) regulates transcription of GPC6 [HTRIdb; PMID 20610535]
- FOXP3 (Forkhead box protein P3) regulates transcription of GPC6 [HTRIdb; PMID 20554955]
- NFATC1 (Nuclear factor of activated T-cells, cytoplasmic 1) induces transcription of GPC6 [SIGNOR; PMID 21871017]
- NFATC2 (Nuclear factor of activated T-cells, cytoplasmic 2) induces transcription of GPC6 [SIGNOR; PMID 21871017]
- NFATC3 (Nuclear factor of activated T-cells, cytoplasmic 3) induces transcription of GPC6 [SIGNOR; PMID 21871017]
- NFATC4 (Nuclear factor of activated T-cells, cytoplasmic 4) induces transcription of GPC6 [SIGNOR; PMID 21871017]

Intercellular roles and location: adhesion, cell adhesion, cell surface, ecm, extracellular, intracellular, ligand regulator, peripheral, plasma membrane, receptor, receptor regulator, secreted, transmembrane